A KEGG ortholog group

Functional classification:
* KEGG Orthology (KO) > Brite Hierarchies > Protein families: signaling and cellular processes > Exosome
* KEGG Orthology (KO) > Brite Hierarchies > RNA family > Non-coding RNAs
* Exosome > Exosomal RNA > Exosomal RNA of hepatic cancer cells
* Non-coding RNAs > Small non-coding RNA > Micro RNA

The ortholog described above: microRNA 367
KEGG ortholog K17169
Symbol: MIR367

Genes in model organisms:
* Homo sapiens (human): MIR367
* Mus musculus (house mouse): Mir367

References:
* Campayo M et al. Low miR-145 and high miR-367 are associated with unfavourable prognosis in resected nonsmall cell lung cancer. Eur Respir J 41:1172-8 (2013) PMID:22835608
